3,5-di-tert-butyl-4-hydroxybenzaldehyde
Homo sapiens, Comparative Toxicogenomics Database, MeSH C513957

Interactions in context:
- 3,5-di-tert-butyl-4-hydroxybenzaldehyde binds to and results in decreased activity of AR protein (PMID 27633901)
- 3,5-di-tert-butyl-4-hydroxybenzaldehyde binds to and results in decreased activity of ESR1 protein (PMID 27633901)
- 3,5-di-tert-butyl-4-hydroxybenzaldehyde binds to and results in decreased activity of NR3C1 protein (PMID 27633901)
- 3,5-di-tert-butyl-4-hydroxybenzaldehyde binds to and results in decreased activity of PGR protein (PMID 27633901)
- 3,5-di-tert-butyl-4-hydroxybenzaldehyde binds to and results in decreased activity of PPARG protein (PMID 27633901)
- 3,5-di-tert-butyl-4-hydroxybenzaldehyde binds to and results in decreased activity of THRB protein (PMID 27633901)

Effects on cell and tissue processes:
- 3,5-di-tert-butyl-4-hydroxybenzaldehyde affects negative regulation of oogenesis, in Ovary (PMID 37267061)
